MNXR156815: EX hemoglobin

Reaction: Hemoglobin (MNXM1093149) [side 1] = Hemoglobin (MNXM1093149) [side 2]
Mass and charge balanced. Transport between compartments.
Compounds:
- Hemoglobin (MNXM1093149; biggM:hemoglobin)

The same reaction in each source database:
- BiGG EX_hemoglobin_e (EX hemoglobin): Hemoglobin [model boundary] = Hemoglobin [extracellular]
